Organism: Homo sapiens
Source: DisGeNet, disease

Members (51):
APOL6, ATF3, CCL2, CCL8, CXCL10, DDX60, EIF2AK2, GBP1, HERC5, HERC6, IFI27, IFI35, IFI44, IFI44L, IFI6, IFIH1, IFIT1, IFIT2, IFIT3, IFIT5, IFITM3, IRF7, ISG15, LAMP3, LY6E, MX1, MX2, OAS1, OAS2, OAS3, OASL, PARP12, PLSCR1, RIGI, RSAD2, RTP4, SAMD9, SCO2, SERPING1, SIGLEC1, SLC22A8, STAT1, TDRD7, TNFAIP6, TNFSF10, TOR1B, TREX1, TRIM22, UBE2L6, XAF1
ZCCHC2

Category: Influenza